GNAI1 (guanine nucleotide binding protein (G protein), alpha inhibiting activity polypeptide 1)
Signalling relations curated in SPIKE. Organism: Homo sapiens.

Member of: G-alpha (I) (family); GNA(i) (family)
Upstream: GNRHR activates (+) GNAI1 [Hawes 1993, PMID 8386608]
Downstream: GNAI1 activates (+) MMP2 [Kraus 2004, PMID 15313914]
Interacts with: PDE6D (IP) [PMID 16189514]; NUMA1 (Y2H) [PMID 17145710]; GPR50 (IP) [PMID 16778767]; RGS14 (IP) [PMID 11976690, 16189514]; CD47 (IP) [PMID 16189514]; MT1A (IP) [PMID 16778767]; MTNR1A (Y2H) [PMID 17145710]; MTNR1B (Y2H) [PMID 17145710]; SSTR2 (IP) [PMID 16189514]; S1PR5 (IP) [PMID 16189514]; RASD1 (IP) [PMID 16189514]; GPSM2 (Y2H) [PMID 17145710]; S1PR1 (IP) [PMID 16189514]; RGS10 (IP) [PMID 16189514]; RGS7 (IP) [PMID 16189514]; RGS4 (IP) [PMID 16189514]; NGB (IP) [PMID 16189514]